Organism: Aspergillus fumigatus Af293
Specific function: Transcription factor that regulates gliotoxin production and contributes to virulence (PubMed:15979823, PubMed:17030582, PubMed:20548963, PubMed:21612254).
Domains: Zn_clus (PF00172)

Associated metabolites
Gliotoxin

Gene Ontology
Biological process: pathogenesis; positive regulation of transcription from RNA polymerase II promoter; positive regulation of gliotoxin biosynthetic process; mycotoxin biosynthetic process; regulation of secondary metabolite biosynthetic process
Cellular component: nucleus
Molecular function: zinc ion binding; DNA binding; DNA-binding transcription factor activity, RNA polymerase II-specific

References
PMID 16372009, PMID 23087369, PMID 15979823, PMID 17030582, PMID 19915845, PMID 21612254, PMID 23671611, PMID 26032501

Protein: C6 finger domain transcription factor gliZ (gene GLIZ, UniProt Q4WMK0, HMDBP13573); also called Gliotoxin production protein Z